1,4-dihydroxy-2-naphthoate biosynthesis in Thermosynechococcus vestitus (strain NIES-2133 / IAM M-273 / BP-1)

Class: Quinol/quinone metabolism

Sub-pathway: 1,4-dihydroxy-2-naphthoate from chorismate
Step 2 of 7: 2-succinyl-5-enolpyruvyl-6-hydroxy-3-cyclohexene-1-carboxylate synthase, gene menD (tll0130), UniProt Q8DMI6, EC 2.2.1.9
  isochorismate + 2-oxoglutarate + H(+) = 5-enolpyruvoyl-6-hydroxy-2-succinyl-cyclohex-3-ene-1-carboxylate + CO2 [RHEA:25593]
  Cofactors: Mg(2+), Mn(2+), thiamine diphosphate
  Function: Catalyzes the thiamine diphosphate-dependent decarboxylation of 2-oxoglutarate and the subsequent addition of the resulting succinic semialdehyde-thiamine pyrophosphate anion to isochorismate to yield 2-succinyl-5-enolpyruvyl-6-hydroxy-3-cyclohexene-1-carboxylate (SEPHCHC).
  Evidence for the pathway: by sequence model
Step 4 of 7: o-succinylbenzoate synthase, gene menC (tlr1174), UniProt Q8DJP8, EC 4.2.1.113
  (1R,6R)-6-hydroxy-2-succinyl-cyclohexa-2,4-diene-1-carboxylate = 2-succinylbenzoate + H2O [RHEA:10196] PMID:24872444
  Cofactors: a divalent metal cation
  Evidence for the pathway: by sequence model
Step 7 of 7: 1,4-dihydroxy-2-naphthoyl-CoA hydrolase, gene tll0488, UniProt Q8DLK3, EC 3.1.2.28
  1,4-dihydroxy-2-naphthoyl-CoA + H2O = 1,4-dihydroxy-2-naphthoate + CoA + H(+) [RHEA:26309]
  Evidence for the pathway: by sequence model
